Carbonic anhydrase (NCE103, YNL036W, UniProt P53615); also called Carbonate dehydratase, Non-classical export protein 3

Organism: Saccharomyces cerevisiae S288C
EC: 4.2.1.1
Location: Cytoplasm. Nucleus
General function: Involved in carbonate dehydratase activity
Specific function: Catalyzes the reversible hydration of CO(2) to H(2)CO(3). The main role may be to provide inorganic carbon for the bicarbonate-dependent carboxylation reactions catalyzed by pyruvate carboxylase, acetyl-CoA carboxylase and carbamoyl- phosphate synthetase. Involved in protection against oxidative damage. Encodes a substrate for the non-classical protein export pathway for proteins that lack a cleavable signal sequence

Pathways
Nitrogen metabolism (PW002504); Nitrogen metabolism (ec00910)

Metabolites
Carbonic acid; Carbon dioxide

Gene Ontology
Function: transition metal ion binding; zinc ion binding; carbon-oxygen lyase activity; hydro-lyase activity; carbonate dehydratase activity; catalytic activity; lyase activity; binding; ion binding; cation binding; metal ion binding
Process: carbon utilization

References
PMID 8655575, PMID 9169873, PMID 10407265, PMID 14562095, PMID 14562106, PMID 15096093, PMID 15948716, PMID 15780657, PMID 15813743